Pathway figure: TGRB signaling during liver regeneration
Paper: Protein-protein interaction map is a key gateway into liver regeneration. Chao Xie, et al. World J Gastroenterol. 2010 Jul 28;16(28):3491-3498. PMC2909548, Figure 2
Automatic matches of the figure's words to Homo sapiens gene names (unchecked): SMAD3, TGFB1, SMAD9, SMAD5, TGFBR1, SMAD2, SMAD4, TGFB3, SMAD1, TGFB2, SMAD7, SMAD6

Caption: The classical and basic view of transforming growth factor β signaling pathway during liver regeneration. Generally speaking, transforming growth factor β (TGFβ) superfamily ligands bind to a type II receptor (RII), which recruits and phosphorylates a RI. The RI then phosphorylates receptor-regulated Smads. Then complexes accumulate in the nucleus where they act as transcription factors and participate in the regulation of target gene expression.
